MNXR148707: S-Adenosyl-L-methionine:1,4-alpha-D-glucan 6-O-methyltransferase

Reaction: S-adenosyl-L-homocysteine + H(+) + oligosaccharide containing 6-methyl-D-glucose units = S-adenosyl-L-methionine + 1,4-alpha-D-glucooligosaccharide
Mass and charge balanced.
Compounds:
- S-adenosyl-L-homocysteine (MNXM1102167; chebi:57856), C14H20N6O5S, charge 0, SMILES NC1=NC=NC2=C1N=CN2[C@@H]1O[C@H](CSCC[C@H]([NH3+])C(=O)[O-])[C@@H](O)[C@H]1O
- H(+) (MNXM1; mnx:PROTON), H, charge 1, SMILES [H+]
- oligosaccharide containing 6-methyl-D-glucose units (MNXM740074; metacycM:CPD-8577), C19H32O15*2, charge 0, SMILES [*]O[C@H]1O[C@H](CO)[C@@H](O[C@H]2O[C@H](COC)[C@@H](O[C@H]3O[C@H](CO)C([*])[C@H](O)[C@H]3O)[C@H](O)[C@H]2O)[C@H](O)[C@H]1O
- S-adenosyl-L-methionine (MNXM1363767; chebi:59789), C15H23N6O5S, charge 1, SMILES C[S+](CC[C@H]([NH3+])C(=O)[O-])C[C@H]1O[C@@H](N2C=NC3=C2N=CN=C3N)[C@H](O)[C@@H]1O
- 1,4-alpha-D-glucooligosaccharide (MNXM741495; metacycM:CPD-8576), C18H30O15*2, charge 0, SMILES [*]O[C@H]1O[C@H](CO)[C@@H](O[C@H]2O[C@H](CO)[C@@H](O[C@H]3O[C@H](CO)C([*])[C@H](O)[C@H]3O)[C@H](O)[C@H]2O)[C@H](O)[C@H]1O
EC numbers: 2.1.1.18 (polysaccharide O-methyltransferase)

The same reaction in each source database:
- MetaCyc POLYSACCHARIDE-O-METHYLTRANSFERASE-RXN: S-adenosyl-L-methionine + 1,4-alpha-D-glucooligosaccharide => H+ + S-adenosyl-L-homocysteine + oligosaccharide containing 6-methyl-D-glucose units
- ModelSEED rxn06679 (S-Adenosyl-L-methionine:1,4-alpha-D-glucan 6-O-methyltransferase; R04396; S-adenosyl-L-methionine:(1->4)-alpha-D-glucan 6-O-methyltransferase; S-adenosyl-L-methionine:1,4-alpha-D-glucan 6-O-methyltransferase; acylpolysacharide 6-methyltransferase; polysaccharide O-methyltransferase; polysaccharide methyltransferase): S-Adenosyl-L-methionine + 1,4-alpha-D-Glucooligosaccharide = S-Adenosyl-homocysteine + H+ + Oligosaccharide containing 6-methyl-D-glucose units
